Pathway figure: Functions of HSCARG in the cytoplasm
Paper: Structure and functions of cellular redox sensor HSCARG/NMRAL1, a linkage among redox status, innate immunity, DNA damage response, and cancer. Weicheng Zang, et al. Free Radic Biol Med. 2020 Nov 20;160:768-774. PMC7497778, F2
Automatic matches of the figure's words to Homo sapiens gene names (unchecked): TNF, TRADD, USP7, TRAF3, IRF3, CAT, ASL, TRAF2

Caption: Functions of HSCARG in the cytoplasm. (A) HSCARG blocks signal transduction in innate immunity. In canonical NF-κB signaling, HSCARG cooperates with USP7 and PP2A to inhibit the K63-polyubiqutination of NEMO and phosphorylation of IKKβ, thereby decreasing the activity of IKK complex, repressing the degradation of IκBα, and restraining NF-κB in the cytoplasm. In RLR pathway, HSCARG stimulates the deubiquitination of TRAF3 by OTUB1, which further attenuates the phosphorylation of IKKε and IRF3, and finally decreases the production of type I interferons; (B) HSCARG is involved in intracellular NADPH homeostasis. Decrease in NADPH concentration leads to disaggregation of HSCARG dimer into monomers, and thus activates its functions. HSCARG reduces overproduction of NO and ROS via suppressing the activity of ASS and blocking the transcription of p47phox, respectively.
